L-serine biosynthesis II

Organisms with evidence: Saccharum officinarum, Arabidopsis thaliana
Source: PlantCyc 17.0

Reactions in order:
1. H2O + 3-phospho-D-glycerate => D-glycerate + phosphate (EC 3.1.3.38; 3-PHOSPHOGLYCERATE-PHOSPHATASE-RXN)
   enzyme: 3-phosphoglycerate phosphatase [Saccharum officinarum], gene not recorded; inhibited by Zn2+, glycidol phosphate (irreversible), Cu2+; located in cytosol; evidence: PMID 10970181, 16657822. Note: EC 3.1.3.38, 3-phosphoglycerate phosphatase from Saccharum officinarum (sugarcane) leaves was purified 2530-fold to a specific activity of 740 and found to be a homotetramer of 160 kDa. Optimal activity of the purified enzyme was at pH 5.9, and the enzyme was unstable above pH 7.5. The enzyme had a broad substrate specificity, but 3-phospho-D-glycerate was the preferred substrate. From many substrates that were analyzed, phosphoenolpyruvate was the only physiological substrate that was hydrolyzed at a rate greater than 50% of the rate for 3-phospho-D-glycerate. No cofactors were required for activity, and the enzyme was inhibited by 1 mM Zn2+ and Cu2+. The enzyme is widespread in the plant kingdom, and is most active in plants with the C4 dicarboxylic acid cycle for CO2 fixation. It displayed a diurnal variation in sugarcane leaves by increasing 50% during late daylight hours and early evening. Although the enzyme acts in both C3 and C4 plants for L-serine biosynthesis, it has been proposed that in C4 plants it is also necessary for carbon transport between the bundle sheath and mesophyll cells during photosynthesis.
   enzyme: 3-phospho-D-glycerate phosphatase [Arabidopsis thaliana], encoded by PAP26 (AT5G34850); evidence: PMID 16963519, 20348213, 20545876. Note: PAP26 functions as an intracellular and secreted phosphate scavenger in Arabidopsis thaliana during times of nutritional phosphate deprivation. Like other acid phosphatases, the PAP26 isozyme catalyzes the hydrolysis of phosphate from phosphate monoesters and anhydrides in an acidic environment [PMID 16963519, 20348213, 20545876]. It is referred to as a "purple" acid phosphatase based on the pink or purple color it forms in solution, which is caused by the bimetallic active center it possesses. PAP26 has a 30-amino acid signal peptide that is cleaved during enzyme maturation and it can be intracellular, specifically found in the lytic vacuole, or can be secreted into the extracellular space during nutritional Pi deprivation [PMID 16963519, 20348213, 20545876]. PAP26 appears to have very different properties depending on its localization. The intracellular vacuolar enzyme (PAP26-V) appears tp exists as a glycosylated homodimer when it is purified from within cells, but the secreted enzyme appears to act as a monomer. Moreover, there are two different forms of the secreted monomer (S1 and S2) that are differentially glycosylated and have different kinetic properties. It is in acidic environments, roughly at a pH 5.6, when PAP26 exhibits optimal activity and is able to act on various substrates. PAP26-V has the highest level of activity using PEP and phenyl-phosphate (treated as 100% activity). Lower levels of activity are seen using diphosphate (89%), NADP+ (55%), phosphotyrosine (51%), D-glucose-6-phosphate (46%), D-ribose 5-phosphate (40%), phosphothreonine (39%), D-fructose 6-phosphate (19%), ATP (17%), GTP (16%), dAMP (16%), AMP (9%). It did not show activity against phytic acid or phosphocholine. Different substrate specificities has been observed for the two differentially glycosylated secreted forms of the protein (PAP26-S1 and PAP26-S2) with one representative example being shown for the monomer acting on phosphoenolpyruvate. PAP26-V also has alkaline peroxidase activity that might enable it to participate in the detoxification of reactive oxygen species. This activity has not been tested for the secreted isoforms. PAP26 transcript levels do not change bases on plant phosphate status, however, the intracellular and extracellular protein and activity levels are increased in roots and shoots of Arabidopsis plants in response to phosphate deprivation.
2. D-glycerate + NAD(P)+ <=> 3-hydroxypyruvate + NAD(P)H + H+ (EC 1.1.1.81; HYDROXYPYRUVATE-REDUCTASE-RXN)
   enzyme: hydroxypyruvate reductase [Arabidopsis thaliana], encoded by HPR3 (AT1G12550); located in plastid; evidence: PMID 9177031, 16666441, 21205613. Note: Three isoforms of glycerate dehydrogenase/hydroxypyruvate reductases (HPRs) are present in the peroxisomes (HPR1), the cytosol (HPR2) [PMID 3548703, 3281657, 16667010, 2039466, 18952776], and also in plastids (HPR3) [PMID 16666441, 21205613]. A minor HPR activity (up to 10%) associated with the chloroplast fraction of pea protoplasts was reported already in 1988. However, the enzyme was identified only in 2011 from Arabidopsis. The deletion of HPR3 by T-DNA insertion mutagenesis results in slightly altered leaf concentrations of the photorespiratory intermediates hydroxypyruvate, (R)-glycerate, and glycine, indicating a disrupted photorespiratory flux, but not in visible alteration of the phenotype. However a triple mutant in HPR1, HPR2, and HPR3 does show increased growth retardation, decreased photochemical efficiency, and reduced oxygen-dependent gas exchange compared with an HPR1/HPR2 double mutant. HPR3 is active with hydroxypyruvate and even more with glyoxylate, and is located in the cholroplasts.
   enzyme: hydroxypyruvate reductase [Arabidopsis thaliana], encoded by HPR2 (AT1G79870); inhibited by 2-hydroxymalonate, oxalate; located in cytosol; evidence: PMID 9177031. Note: Three isoforms of glycerate dehydrogenase/hydroxypyruvate reductases (HPRs) are present in the peroxisomes (HPR1), the cytosol (HPR2) [PMID 3548703, 3281657, 16667010, 2039466, 18952776], and also in plastids (HPR3) [PMID 16666441, 21205613]. The cytosolic HPR2 preferentially uses NADPH over NADH [PMID 3281657, 16653027]. In contrast to HPR1, HPR2 is inhibited by oxalate, tartronate and phosphohydroxypyruvate [PMID 16667783, 2039466, 21205613]. It is also inhibited by supraoptimal concentrations of hydroxypyruvate [PMID 3281657, 16653027], which may be important in regulation of serine biosynthesis when photorespiration is active. The pool of cytosolic (R)-glycerate used by HPR2 may also serve as substrate for a cytosolic isozyme of EC 2.7.1.31, glycerate 3-kinase [PMID 29129375]. The combined activity of the two enzymes constitutes a cytoplasmic bypass of photorespiration, as the product 3-phospho-D-glycerate will enter glycolysis in the cytosol rather than the Calvin cycle in the chloroplasts.
3. 3-hydroxypyruvate + glycine <=> glyoxylate + L-serine (EC 2.6.1.45; SERINE--GLYOXYLATE-AMINOTRANSFERASE-RXN)
   no enzyme is linked to this step in the database
4. L-alanine + 3-hydroxypyruvate <=> pyruvate + L-serine (EC 2.6.1.51; SERINE--PYRUVATE-AMINOTRANSFERASE-RXN)
   enzyme: serine--pyruvate transaminase, encoded by AT2G38400
   enzyme: β-alanine aminotransferase, encoded by AT3G08860; evidence: PMID 19413687. Note: The activity of this enzyme has not been demonstrated in vivo or in vitro but based on the protein sequence and the co-expression of transcripts of AT3G08860 with transcripts for other genes encoding other enzymes known to be involved in uracil degradation I (reductive), this protein is hypothesized to act as a β-alanine aminotransferase.
   enzyme: serine:pyruvate transaminase [Arabidopsis thaliana], encoded by AGT1 (AT2G13360); located in peroxisome. Note: In Arabidopsis, the donor for aminotransfer can either be a serine or a glutamate. Serine:glyoxylate aminotransferase encoded by AGT1 is a homodimer. The purified recombinant protein has the highest activity with the serine:glyoxylate transamination. It also catalyzed alanine:glyoxylate transamination and serine:pyruvate transamination with much lower specific activity.
   follows step 2

Genes (6): PAP26, HPR3, HPR2, AT2G38400, AT3G08860, AGT1

Identifier: PWY-8011
Pathway class: L-serine Biosynthesis
Linked pathways: 3-phospho-D-glycerate -> glycolysis IV
Expected taxonomic range: Viridiplantae
References: PMID 29593770, 10970181, 9177031, 21205613, 23098902, 13385257, 4315933

Summary:
General Background L-serine biosynthesis is a major metabolic pathway in many organisms. Its end product, L-serine, is not only used in protein synthesis, but also as a precursor for the biosynthesis of glycine, cysteine, tryptophan, and phospholipids. In addition, it directly or indirectly serves as a source of one-carbon units for the biosynthesis of various compounds. Three different L-serine biosynthetic pathways operate in plants. The best studied pathway occurs in relation to photorespiration, where serine is formed from two molecules of glycine. Another pathway, which operates in plastids and forms 3-phosphooxypyruvate as an intermediate, is described in L-serine biosynthesis I. The third pathway, described here, is initiated in the cytosol and involves a (R)-glycerate intermediate. Sbout This Pathway The glycerate–serine pathway is initiated in the cytosol by the enzyme EC 3.1.3.38, 3-phosphoglycerate phosphatase (PGA phosphatase). This enzyme, which has been described in 1971 [PMID 10970181], has not been studied since and the gene encoding it is not known yet. The enzyme has a broad specificity, but 3-phospho-D-glycerate is its preferred substrate. It is confined to the cytosol and is active at low pH (optimum pH 5.9). Its activity was found high in a C4 plant (sorghum), where serine formation via the photorespiratory pathway is very limited due to a low or absent photorespiration. So far PGA phosphatase has only been reported from plants. The second step of the pathway is catalyzed by isoforms of glycerate dehydrogenase/hydroxypyruvate reductases (HPRs). Three isoforms of hydroxypyruvate reductase have been described in plants - a peroxisomal form (HPR1) [PMID 9177031], a cytosolic form (HPR2) [PMID 3548703, 3281657, 16667010, 2039466, 18952776], and a plastidal form (HPR3) [PMID 16666441, 21205613]. While the cytosolic isoform is the most relevant to this cytosolic pathway, it is not impossible that the pathway occurs under certain conditions also in the peroxisome or plastid [PMID 29593770]. Enzymes catalyzing the last step of the pathway, aminotransferases that form L-serine from hydroxypyruvate, exist in the peroxisome, cytosol and plastid [PMID 21205613]. The reaction can proceed with either L-alanine (EC 2.6.1.51, serine—pyruvate transaminase) or glycine (EC 2.6.1.45, serine—glyoxylate transaminase) as the amino group donor. The Arabidopsis enzyme AGT1, which is classified as EC 2.6.1.14, asparagine—oxo-acid transaminase, can transaminate hydroxypyruvate using L-alanine, L-asparagine, glycine and other amino acids [PMID 23098902]. While the first enzyme of the pathway has so far been described only from plants, the later steps of the pathway, resulting in the production of L-serine from (R)-glycerate, have been described from animals [PMID 13385257] and bacteria [PMID 4315933].
